A KEGG module

Reaction steps:
1. D-Glucose 1-phosphate => CDP-glucose. CTP + D-Glucose 1-phosphate <=> Diphosphate + CDP-glucose (R00956, EC 2.7.7.33); catalysed by glucose-1-phosphate cytidylyltransferase (rfbF, K00978).
2. CDP-glucose => CDP-4-dehydro-6-deoxy-D-glucose. CDP-glucose <=> CDP-4-dehydro-6-deoxy-D-glucose + H2O (R02426, EC 4.2.1.45); catalysed by CDP-glucose 4,6-dehydratase (rfbG, K01709).
3. CDP-4-dehydro-6-deoxy-D-glucose => CDP-4-dehydro-3,6-dideoxy-D-glucose. CDP-4-dehydro-3,6-dideoxy-D-glucose + NAD+ + H2O <=> CDP-4-dehydro-6-deoxy-D-glucose + NADH + H+ (R03391, EC 1.17.1.1); catalysed by CDP-4-dehydro-6-deoxyglucose reductase, E3 (ascD, ddhD, K00523), CDP-4-dehydro-6-deoxyglucose reductase, E1 (ascC, ddhC, K12452). Alternatively: CDP-4-dehydro-3,6-dideoxy-D-glucose + NADP+ + H2O <=> CDP-4-dehydro-6-deoxy-D-glucose + NADPH + H+ (R03392, EC 1.17.1.1); catalysed by CDP-4-dehydro-6-deoxyglucose reductase, E3 (ascD, ddhD, K00523), CDP-4-dehydro-6-deoxyglucose reductase, E1 (ascC, ddhC, K12452).
4. CDP-4-dehydro-3,6-dideoxy-D-glucose => CDP-4-dehydro-3,6-dideoxy-D-glucose epimer. CDP-4-dehydro-3,6-dideoxy-D-glucose <=> CDP-4-dehydro-3,6-dideoxy-D-glucose epimer (R08708, EC 5.1.3.-); catalysed by CDP-3, 6-dideoxy-D-glycero-D-glycero-4-hexulose-5-epimerase (ascE, K15857).
5. CDP-4-dehydro-3,6-dideoxy-D-glucose epimer => CDP-ascarylose. CDP-4-dehydro-3,6-dideoxy-D-glucose epimer + NADH + H+ <=> CDP-ascarylose + NAD+ (R08709, EC 1.1.1.-); catalysed by CDP-3, 6-dideoxy-D-glycero-L-glycero-4-hexulose-4-reductase (ascF, K15858). Alternatively: CDP-4-dehydro-3,6-dideoxy-D-glucose epimer + NADPH + H+ <=> CDP-ascarylose + NADP+ (R08710, EC 1.1.1.-); catalysed by CDP-3, 6-dideoxy-D-glycero-L-glycero-4-hexulose-4-reductase (ascF, K15858).

Required orthologs, block by block:
1. glucose-1-phosphate cytidylyltransferase (rfbF, K00978)
2. CDP-glucose 4,6-dehydratase (rfbG, K01709)
3. complex of CDP-4-dehydro-6-deoxyglucose reductase, E1 (ascC, ddhC, K12452) + CDP-4-dehydro-6-deoxyglucose reductase, E3 (ascD, ddhD, K00523)
4. CDP-3, 6-dideoxy-D-glycero-D-glycero-4-hexulose-5-epimerase (ascE, K15857)
5. CDP-3, 6-dideoxy-D-glycero-L-glycero-4-hexulose-4-reductase (ascF, K15858)

Logical definition:
K00978 K01709 K12452+K00523 K15857 K15858

The module described above: CDP-Asc biosynthesis, Glc-1P => CDP-Asc
KEGG module M01031
Class: Pathway modules > Glycan metabolism > Nucleotide sugar biosynthesis

Pathways:
  O-Antigen nucleotide sugar biosynthesis (map00541)
  Metabolic pathways (map01100)
  Biosynthesis of nucleotide sugars (map01250)

References:
  Thorson JS et al. Studies of the biosynthesis of 3,6-dideoxyhexoses: molecular cloning and characterization of the asc (ascarylose) region from Yersinia pseudotuberculosis serogroup VA. J Bacteriol 176:5483-93 (1994) PMID:8071227
